MNXR142880: N-acetyl-seryl-aspartyl-lysyl-proline exchange

Reaction: N-acetyl-seryl-aspartyl-lysyl-proline [side 1] = N-acetyl-seryl-aspartyl-lysyl-proline [side 2]
Mass and charge balanced. Transport between compartments.
Compounds:
- N-acetyl-seryl-aspartyl-lysyl-proline (MNXM163855; biggM:CE5867), C20H32N5O9, charge -1, SMILES CC(=O)N[C@@H](CO)C(=O)N[C@H](CC(=O)[O-])C(=O)N[C@@H](CCCC[NH3+])C(=O)N1CCC[C@H]1C(=O)[O-]

The same reaction in each source database:
- BiGG EX_CE5867_e (N-acetyl-seryl-aspartyl-lysyl-proline exchange): N-acetyl-seryl-aspartyl-lysyl-proline [model boundary] = N-acetyl-seryl-aspartyl-lysyl-proline [extracellular]
